Curated chemical-gene interactions, Comparative Toxicogenomics Database
Organism: Penaeus chinensis

The compound deficiency affects the expression of protein:
- ACTB, ALDH1L1, CS, ESD, NME1, SOD2, TKT (PMID 19579223)

The compound deficiency results in decreased expression of protein:
- ADK, AHCY, ALDOB, ATP5F1B, GAPDH, SARDH (PMID 19579223)

The compound deficiency results in decreased expression of mRNA:
- CBR1, ESD, NME1, SOD2 (PMID 19579223)

The compound deficiency results in increased expression of protein:
- CPA2, CTRB1 (PMID 19579223)

Compound: Oxygen (MeSH D010100)
